junction-mediating and -regulatory protein
KEGG ortholog K24045
Symbol: JMY

Functional classification:
- KEGG Orthology (KO) > Brite Hierarchies > Protein families: genetic information processing > Membrane trafficking
- Membrane trafficking > Autophagy > Other autophagy associated proteins > Others

Genes in model organisms:
- Homo sapiens (human): JMY
- Mus musculus (house mouse): Jmy
- Rattus norvegicus (rat): Jmy
- Danio rerio (zebrafish): jmy

References:
- Adighibe O et al. JMY protein, a regulator of P53 and cytoplasmic actin filaments, is expressed in normal and neoplastic tissues. Virchows Arch 465:715-22 (2014) doi:10.1007/s00428-014-1660-0
